A KEGG ortholog group

[Reactions catalysed]
Tyramine + H2O + Oxygen <=> 4-Hydroxyphenylacetaldehyde + Ammonia + Hydrogen peroxide (R02382)
Dopamine + H2O + Oxygen <=> 3,4-Dihydroxyphenylacetaldehyde + Ammonia + Hydrogen peroxide (R04300)

[Pathways]
Tyrosine metabolism (map00350)
Metabolic pathways (map01100)

This ortholog is tyramine oxidase subunit B.
KEGG ortholog K25272
Symbol: tynB
EC: 1.4.3.-

[Cross-references]
COG: COG2423

[References]
Arcos M et al. The 3,4-dihydroxyphenylacetic acid catabolon, a catabolic unit for degradation of biogenic amines tyramine and dopamine in Pseudomonas putida U. Environ Microbiol 12:1684-704 (2010) doi:10.1111/j.1462-2920.2010.02233.x
